Reaction: NADH + a 3-oxoacyl-[acyl-carrier protein] = (3R)-3-Hydroxyacyl-[acyl-carrier protein] + NAD(+)
Not balanced or not checked.

The same reaction in each source database:
- KEGG: (3R)-3-Hydroxyacyl-[acyl-carrier protein] + NAD+ <=> 3-Oxoacyl-[acyl-carrier protein] + NADH + H+

Names: (3R)-3-hydroxyacyl-[acyl-carrier-protein]:NAD+ oxidoreductase; 3-oxoacyl-[acyl-carrier-protein] reductase (NADH)
EC numbers: 1.1.1.212 (3-oxoacyl-[acyl-carrier-protein] reductase (NADH))
Source identifiers: KEGG R02766
MetaNetX MNXR147802
